Reaction: protoporphyrin IX + ATP + Mg(2+) + H2O = 3 H(+) + ADP + Mg-protoporphyrin IX + phosphate
Mass and charge balanced.

The same reaction in each source database:
- MetaCyc: ATP + protoporphyrin IX + Mg2+ + H2O => 3 H+ + Mg-protoporphyrin IX + phosphate + ADP

Names: magnesium chelatase
EC numbers: 6.6.1.1 (magnesium chelatase)
Source identifiers: MetaCyc RXN1F-20
MetaNetX MNXR145693
